Type III interferon signaling
Bos taurus pathway, WikiPathways WP3173
This pathway was inferred from Homo sapiens pathway WP2113 with a 75.0% conversion rate.
Classified as: interleukin-28B signaling pathway; Jak-Stat signaling pathway; interleukin-29 signaling pathway; interleukin-28A signaling pathway

The recently identified type III interferon group consists of three IFN-λ (lambda) genes encoding molecules called IFN-λ1, IFN-λ2 and IFN-λ3 (also called IL29, IL28A and IL28B respectively). These IFNs signal through a receptor complex consisting of IL10R2 (also called CRF2-4) and IFNLR1 (also called CRF2-12).

Steps of the pathway:
- IFNL1 binds (JAK1, IL10RB, TYK2, IFNLR1)
- (JAK1, IL10RB, TYK2, IFNLR1) => 2xSTAT1 complex
- (JAK1, IL10RB, TYK2, IFNLR1) -> (IRF9, STAT2, STAT1)
- (IRF9, STAT2, STAT1) -> GAS
- (IRF9, STAT2, STAT1) -> ISRE
- IL28B binds (JAK1, IL10RB, TYK2, IFNLR1)
- IL28A binds (JAK1, IL10RB, TYK2, IFNLR1)

Also drawn, without a connecting line: IFNLR1; IL10RB; TYK2; JAK1; STAT2; STAT1

Gene products (8): IRF9, IFNL1, JAK1, IL10RB, TYK2, IFNLR1, STAT1, STAT2